MNXR171620: reaction in the MetaNetX namespace

Reaction: UDP (MNXM1102128) + H(+) (MNXM1) + quercetin 3,7-bis-O-alpha-L-rhamnoside (MNXM747714) = UDP-beta-L-rhamnose (MNXM1104675) + quercitrin (MNXM733344)
Mass and charge balanced.
Compounds:
- UDP (MNXM1102128; chebi:58223), C9H11N2O12P2, charge -3, SMILES O=C1C=CN([C@@H]2O[C@H](COP(=O)([O-])OP(=O)([O-])[O-])[C@@H](O)[C@H]2O)C(=O)N1
- H(+) (MNXM1; mnx:PROTON), H, charge 1, SMILES [H+]
- quercetin 3,7-bis-O-alpha-L-rhamnoside (MNXM747714; chebi:144435), C27H29O15, charge -1, SMILES C[C@@H]1O[C@@H](OC2=CC3=C(C(=O)C(O[C@@H]4O[C@@H](C)[C@H](O)[C@@H](O)[C@H]4O)=C(C4=CC(O)=C(O)C=C4)O3)C([O-])=C2)[C@H](O)[C@H](O)[C@H]1O
- UDP-beta-L-rhamnose (MNXM1104675; chebi:83836), C15H22N2O16P2, charge -2, SMILES C[C@@H]1O[C@H](OP(=O)([O-])OP(=O)([O-])OC[C@H]2O[C@@H](N3C=CC(=O)NC3=O)[C@H](O)[C@@H]2O)[C@H](O)[C@H](O)[C@H]1O
- quercitrin (MNXM733344; chebi:58192), C21H19O11, charge -1, SMILES C[C@@H]1O[C@@H](OC2=C(C3=CC(O)=C(O)C=C3)OC3=CC([O-])=CC(O)=C3C2=O)[C@H](O)[C@H](O)[C@H]1O

The same reaction in each source database:
- Rhea 61184: quercitrin + UDP-beta-L-rhamnose = quercetin 3,7-bis-O-alpha-L-rhamnoside + UDP + H(+)
